ARX: pathway-derived functional interactions
Reactome functional interaction network. Organism: Homo sapiens.

- ARX is acted on by [expression control] CTBP2, SUZ12.